SynGO synapse annotation of Grik5
GO-CAM causal activity model. Organism: Rattus norvegicus.
Rationale: Immuno EM in afferent terminals of rat DRG. 8/9/2017 Pim - Based on the known transmembrane topology of the protein, the "integral component of ... membrane" term was chosen. - Afferent input into DRG is known to be glutamatergic. Experimental description: All animals were treated according to the guidelines of the Institutional Animal Care and Use Committee (IACUC) of the University of North Carolina. Sprague-Dawley rats (200-300 g, Charles River, Raleigh, NC) were deeply anesthetized with sodium pentobarbital (60 mg/kg, i.p.) and perfused through the heart with 100 ml normal saline, containing 500U heparin sodium at room temperature, followed by either 1 or 4% paraformaldehyde (PF) in phosphate buffer (PB, 0.1 M, pH 7.4). Lumbar segments of spinal cord and L4 DRG were removed and post-fixed for 2 h at 4 8C in the fixative used for perfusion. Blocks of spinal cord were embedded in agar, cut transversely at 70 mm on a Vibratome and stored in PB at 4 8C for up to 2 days before processing. The L4 DRG were cryoprotected in 30% sucrose in PB overnight at 4 8C, embedded in Tissue-Tek O.C.T. compound (Sakura Finetek, Torrance, CA), and sectioned on a cryostat at 15 mm. Every 6th section was thaw-mounted onto pre-cleaned slides and stored at K20 8C.

Annotated activities:
1. activity of Grik5 [PMID 16360275]
   occurs in: presynaptic membrane (part of glutamatergic synapse (part of dorsal root ganglion)) [PMID 16360275]

Gene products: Grik5